ModelSEED biochemistry: reactions without an EC number (Primary Database) (part 56 of 108)

21104 reactions.

3 S-Adenosyl-L-methionine + 2-[(3S)-amino-3-carboxypropyl]-L-histidyl-[translation elongation factor 2] <=> 3 S-Adenosyl-homocysteine + 3 H+ + diphthine-[translation elongation factor 2]
  36415, rxn50503; Rhea 36415, 36416, 36417, 36418; not balanced as written (CPDFORMERROR)
S-Adenosyl-L-methionine + 2-[(3S)-amino-3-carboxypropyl]-L-histidyl-[translation elongation factor 2] <=> S-Adenosyl-homocysteine + H+ + 2-[(3S)-3-carboxy-3-(methylamino)propyl]-L-histidyl-[translation elongation factor 2]
  36419, rxn50504; Rhea 36419, 36420, 36421, 36422; not balanced as written (CPDFORMERROR)
S-Adenosyl-L-methionine + 2-[(3S)-3-carboxy-3-(methylamino)propyl]-L-histidyl-[translation elongation factor 2] <=> S-Adenosyl-homocysteine + H+ + 2-[(3S)-3-carboxy-3-(dimethylamino)propyl]-L-histidyl-[translation elongation factor 2]
  36423, rxn50505; Rhea 36423, 36424, 36425, 36426; not balanced as written (CPDFORMERROR)
S-Adenosyl-L-methionine + 2-[(3S)-3-carboxy-3-(dimethylamino)propyl]-L-histidyl-[translation elongation factor 2] <=> S-Adenosyl-homocysteine + H+ + diphthine-[translation elongation factor 2]
  36427, rxn50506; Rhea 36427, 36428, 36429, 36430; not balanced as written (CPDFORMERROR)
Phosphate + a purine 2'-deoxy-D-ribonucleoside <=> deoxyribose-1-phosphate + a purine nucleobase
  36431, rxn50507; Rhea 36431, 36432, 36433, 36434
H+ + Malonyl-CoA + (5Z,8Z,11Z,14Z,17Z)-Icosapentaenoyl-CoA <=> CoA + CO2 + 3-oxo-docosapentaenoyl-CoA
  36483, rxn50510; Rhea 36483, 36484, 36485, 36486
H+ + Malonyl-CoA + Oleoyl-CoA <=> CoA + CO2 + 3-oxo-(11Z)-eicos-11-enoyl-CoA
  36511, rxn50511; Rhea 36511, 36512, 36513, 36514
H+ + Malonyl-CoA + cerotoyl-CoA <=> CoA + CO2 + 3-oxooctacosanyol-CoA
  36519, rxn50512; MetaCyc RXN-20332; Rhea 36519, 36520, 36521, 36522
H+ + Malonyl-CoA + Icosenoyl-CoA <=> CoA + CO2 + (13Z)-3-oxodocosenoyl-CoA
  36527, rxn50513; MetaCyc RXN-20379; Rhea 36527, 36528, 36529, 36530
H+ + Malonyl-CoA + Docosenoyl-CoA <=> CoA + CO2 + (15Z)-3-oxotetracosenoyl-CoA
  36531, rxn50514; Rhea 36531, 36532, 36533, 36534
Sphinganine + Behenoyl-CoA <=> CoA + H+ + N-docosanoylsphinganine
  36535, rxn50515; dG'0 -6.7 +/- 0.5 kcal/mol (eQuilibrator); MetaCyc RXN-20369; Rhea 36535, 36536, 36537, 36538
Palmitoyl-CoA + Sphinganine <=> CoA + H+ + C16 dihydroceramide
  36539, rxn50516; dG'0 -6.0 +/- 0.6 kcal/mol (eQuilibrator); MetaCyc RXN-20367; Rhea 36539, 36540, 36541, 36542
H2O + mycothiol S-conjugate <=> H+ + 1-O-(2-Amino-2-deoxy-alpha-D-glucopyranosyl)-1D-myo-inositol + an N-acetyl-L-cysteine-S-conjugate
  36543, rxn50517; Rhea 36543, 36544, 36545, 36546
strcoa + Sphinganine <=> CoA + H+ + N-(octadecanoyl)-sphinganine
  36547, rxn50518; dG'0 -6.7 +/- 0.5 kcal/mol (eQuilibrator); MetaCyc RXN-20366; Rhea 36547, 36548, 36549, 36550
CDP-ribitol + 3-O-[beta-D-GalNAc-(1->3)-beta-D-GlcNAc-(1->4)-(O-6-P-alpha-D-Man)]-Thr-[protein] <=> CMP + H+ + 3-O-[Rib-ol-P-3-beta-D-GalNAc-(1->3)-beta-D-GlcNAc-(1->4)-(O-6-P-alpha-D-Man)]-Thr-[protein]
  36551, rxn50519; Rhea 36551, 36552, 36553, 36554; not balanced as written (CPDFORMERROR)
Sphinganine + Icosanoyl-CoA <=> CoA + H+ + N-eicosanoylsphinganine
  36555, rxn50520; dG'0 -6.7 +/- 0.5 kcal/mol (eQuilibrator); MetaCyc RXN-20370; Rhea 36555, 36556, 36557, 36558
cis-4-Hydroxy-D-proline + Sulfur-Acceptors <=> 3 H+ + 1-Pyrroline-4-hydroxy-2-carboxylate + Donor-H2
  36559, rxn50521; Rhea 36559, 36560, 36561, 36562; not balanced as written (CI:2)
Sphinganine + Myristoyl-CoA <=> CoA + H+ + N-(tetradecanoyl)-sphinganine
  36571, rxn50522; dG'0 -6.7 +/- 0.5 kcal/mol (eQuilibrator); MetaCyc RXN-20368; Rhea 36571, 36572, 36573, 36574
Oleoyl-CoA + Sphinganine <=> CoA + H+ + N-(9Z-octadecenoyl)-sphinganine
  36575, rxn50523; dG'0 -6.7 +/- 0.5 kcal/mol (eQuilibrator); Rhea 36575, 36576, 36577, 36578
NAD + dTDP-D-fucose <=> NADH + H+ + dTDP-4-oxo-6-deoxy-D-glucose
  36579, rxn50524; dG'0 5.2 +/- 0.5 kcal/mol (eQuilibrator); Rhea 36579, 36580, 36581, 36582
NADP + an aldopyranose <=> NADPH + H+ + Aldono-1,5-lactone
  36587, rxn50525; Rhea 36587, 36588, 36589, 36590
Sphinganine + 2-hydroxyoctadecanoyl-CoA <=> CoA + H+ + N-(2-hydroxyoctadecanoyl)-sphinganine
  36615, rxn50526; dG'0 -5.4 +/- 0.6 kcal/mol (eQuilibrator); Rhea 36615, 36616, 36617, 36618
Sphinganine + 2-hydroxydocosanoyl-CoA <=> CoA + H+ + N-(2-hydroxydocosanoyl)-sphinganine
  36619, rxn50527; dG'0 -5.4 +/- 0.6 kcal/mol (eQuilibrator); Rhea 36619, 36620, 36621, 36622
Sphinganine + 2-hydroxytetracosanoyl-CoA <=> CoA + H+ + N-(2-hydroxytetracosanoyl)-sphinganine
  36627, rxn50528; dG'0 -5.4 +/- 0.6 kcal/mol (eQuilibrator); Rhea 36627, 36628, 36629, 36630
S-Adenosyl-L-methionine + 4-demethyl-7-[(3S)-3-amino-3-carboxypropyl]wyosine(37) in tRNA(Phe) <=> S-Adenosyl-homocysteine + H+ + 7-[(3S)-3-amino-3-carboxypropyl]wyosine(37) in tRNA(Phe)
  36635, rxn50529; Rhea 36635, 36636, 36637, 36638; not balanced as written (CPDFORMERROR)
S-Adenosyl-L-methionine + 3-O-phospho-alpha-D-Man-(1->2)-alpha-D-Man-(1->2)-[alpha-D-Man-(1->3)-alpha-D-Man-(1->3)-alpha-D-Man-(1->2)-alpha-D-Man-(1->2)](n)-alpha-D-Man-(1->3)-alpha-D-Man-(1->3)-alpha-D-Man-(1->3)-alpha-D-GlcNAc-di-trans,octa-cis-undecaprenyl diphosphate <=> S-Adenosyl-homocysteine + 3-O-methylphospho-alpha-D-Man-(1->2)-alpha-D-Man-(1->2)-[alpha-D-Man-(1->3)-alpha-D-Man-(1->3)-alpha-D-Man-(1->2)-alpha-D-Man-(1->2)](n)-alpha-D-Man-(1->3)-alpha-D-Man-(1->3)-alpha-D-Man-(1->3)-alpha-D-GlcNAc-di-trans,octa-cis-undecaprenyl diphosphate
  36639, rxn50530; Rhea 36639, 36640, 36641, 36642; not balanced as written (CPDFORMERROR)
Sphinganine + 2-hydroxyhexadecanoyl-CoA <=> CoA + H+ + N-(2-hydroxyhexadecanoyl)-sphinganine
  36647, rxn50531; dG'0 -5.4 +/- 0.6 kcal/mol (eQuilibrator); Rhea 36647, 36648, 36649, 36650
Sphinganine + Nervonoyl-CoA <=> CoA + H+ + N-(15Z-tetracosenoyl)-sphinganine
  36667, rxn50532; dG'0 -6.7 +/- 0.5 kcal/mol (eQuilibrator); Rhea 36667, 36668, 36669, 36670
Sphinganine + (17Z)-hexacosenoyl-CoA <=> CoA + H+ + N-[(17Z)-hexacosenoyl]dihydrosphingosine
  36671, rxn50533; dG'0 -6.7 +/- 0.5 kcal/mol (eQuilibrator); Rhea 36671, 36672, 36673, 36674
Sphinganine + octacosanoyl-CoA <=> CoA + H+ + N-(octacosanoyl)-sphinganine
  36675, rxn50534; dG'0 -6.7 +/- 0.5 kcal/mol (eQuilibrator); Rhea 36675, 36676, 36677, 36678
Palmitoyl-CoA + L-cysteinyl-[protein] <=> CoA + S-hexadecanoyl-L-cysteinyl-[protein]
  36683, rxn50535; Rhea 36683, 36684, 36685, 36686; not balanced as written (CPDFORMERROR)
Palmitoyl-CoA + Sphingoid <=> CoA + H+ + sphing-4-enine-16-ceramide
  36687, rxn50536; dG'0 -6.0 +/- 0.6 kcal/mol (eQuilibrator); Rhea 36687, 36688, 36689, 36690
Sphingoid + strcoa <=> CoA + H+ + N-octadecanoylsphing-4-enine
  36691, rxn50537; dG'0 -6.7 +/- 0.5 kcal/mol (eQuilibrator); Rhea 36691, 36692, 36693, 36694
Sphinganine + C26-CoA <=> CoA + H+ + Dihydroceramide
  36715, rxn50538; Rhea 36715, 36716, 36717, 36718, 36719, 36720
H2O + Phenethylamine + Sulfur-Acceptors <=> NH3 + 2 H+ + alpha-Tolualdehyde + Donor-H2
  36723, rxn50539; Rhea 36723, 36724, 36725, 36726; not balanced as written (CI:2)
NADP + cyclohexane, nitro- <=> NADPH + H+ + 1-nitrocyclohexene
  36731, rxn50540; Rhea 36731, 36732, 36733, 36734
Lignoceroyl-CoA + heptadecasphing-4-enine <=> CoA + H+ + N-tetracosanoyl-heptadecasphing-4-enine
  36739, rxn50541; dG'0 -6.7 +/- 0.5 kcal/mol (eQuilibrator); Rhea 36739, 36740, 36741, 36742
C26-CoA + heptadecasphing-4-enine <=> CoA + H+ + N-tetracosenoyl-heptadecasphing-4-enine
  36743, rxn50542; Rhea 36743, 36744, 36745, 36746
Undecaprenyl diphospho N-acetyl-glucosamine + UDP-D-galactopyranose <=> UDP + H+ + beta-D-Gal-(1->4)-alpha-D-GlcNAc-diphospho-ditrans,octacis-undecaprenol
  36751, rxn50543; dG'0 -1.5 +/- 0.5 kcal/mol (eQuilibrator); Rhea 36751, 36752, 36753, 36754
Sphinganine + 2-hydroxytetracosenoyl-CoA <=> CoA + H+ + Dihydroceramide
  36767, rxn50544; Rhea 36767, 36768, 36769, 36770; not balanced as written (MI:C:-1/H:-2/O:-1)
S-Adenosyl-L-methionine + L-histidyl-[translation elongation factor 2] <=> H+ + 5-Methylthioadenosine + 2-[(3S)-amino-3-carboxypropyl]-L-histidyl-[translation elongation factor 2]
  36783, rxn50545; Rhea 36783, 36784, 36785, 36786; not balanced as written (CPDFORMERROR)
2 H2O + NTP <=> 2 Phosphate + 3 H+ + a ribonucleoside 5'-phosphate
  36795, rxn50546; Rhea 36795, 36796, 36797, 36798
H2O + NDP <=> Phosphate + 2 H+ + a ribonucleoside 5'-phosphate
  36799, rxn50547; Rhea 36799, 36800, 36801, 36802
H+ + Malonyl-CoA + octacosanoyl-CoA <=> CoA + CO2 + 3-oxo-triacontanoyl-CoA
  36807, rxn50548; MetaCyc RXN-20336; Rhea 36807, 36808, 36809, 36810
H+ + Malonyl-CoA + (11Z,14Z,17Z,20Z,23Z)-hexacosapentaenoyl-CoA <=> CoA + CO2 + 3-oxo-(13Z,16Z,19Z,22Z,25Z)-octacosapentaenoyl-CoA
  36819, rxn50549; Rhea 36819, 36820, 36821, 36822
Arachidonyl-CoA + 1-18:0-2-lysophosphatidylinositol <=> CoA + 1-octadecanoyl-2-(5Z,8Z,11Z,14Z-eicosatetraenoyl)-sn-glycero-3-phospho-(1D-myo-inositol)
  36835, rxn50550; dG'0 -0.3 +/- 0.6 kcal/mol (eQuilibrator); Rhea 36835, 36836, 36837, 36838
(5Z,8Z,11Z,14Z,17Z)-Icosapentaenoyl-CoA + 1-18:0-2-lysophosphatidylinositol <=> CoA + 1-octadecanoyl-2-(5Z,8Z,11Z,14Z,17Z-eicosapentaenoyl)-sn-glycero-3-phospho-(1D-myo-inositol)
  36839, rxn50551; dG'0 -0.3 +/- 0.6 kcal/mol (eQuilibrator); Rhea 36839, 36840, 36841, 36842
H+ + Malonyl-CoA + (13Z,16Z,19Z,22Z,25Z)-octacosapentaenoyl-CoA <=> CoA + CO2 + 3-oxo-(15Z,18Z,21Z,24Z,27Z)-triacontapentaenoyl-CoA
  36843, rxn50552; Rhea 36843, 36844, 36845, 36846
FAD + L-threonyl-[protein] <=> AMP + H+ + FMN-L-threonyl-[protein]
  36847, rxn50553; Rhea 36847, 36848, 36849, 36850; not balanced as written (CPDFORMERROR)
H+ + Malonyl-CoA + (15Z,18Z,21Z,24Z,27Z)-triacontapentaenoyl-CoA <=> CoA + CO2 + 3-oxo-(17Z,20Z,23Z,26Z,29Z)-dotriacontapentaenoyl-CoA
  36851, rxn50554; Rhea 36851, 36852, 36853, 36854
H2O + an N-acetyl-L-cysteine-S-conjugate <=> Acetate + S-Alkyl-L-cysteine
  36855, rxn50555; Rhea 36855, 36856, 36857, 36858
H+ + Malonyl-CoA + (17Z,20Z,23Z,26Z,29Z)-dotriacontapentaenoyl-CoA <=> CoA + CO2 + 3-oxo-(19Z,22Z,25Z,28Z,31Z)-tetratriacontapentaenoyl-CoA
  36859, rxn50556; Rhea 36859, 36860, 36861, 36862
O2 + 2 H+ + Oleoyl-CoA + Donor-H2 <=> 2 H2O + Linoleoyl-CoA + Sulfur-Acceptors
  36863, rxn50557; Rhea 36863, 36864, 36865, 36866; not balanced as written (CI:-2)
O2 + 2 H+ + Arachidonyl-CoA + 2 Fe(II)-[cytochrome b5] <=> 2 H2O + (5Z,8Z,11Z,14Z,17Z)-Icosapentaenoyl-CoA + 2 Fe(III)-[cytochrome b5]
  36867, rxn50558; Rhea 36867, 36868, 36869, 36870; not balanced as written (CPDFORMERROR)
H+ + Malonyl-CoA + (19Z,22Z,25Z,28Z,31Z)-tetratriacontapentaenoyl-CoA <=> CoA + CO2 + 3-oxo-(21Z,24Z,27Z,30Z,33Z)-hexatriacontapentaenoyl-CoA
  36871, rxn50559; Rhea 36871, 36872, 36873, 36874
H+ + Malonyl-CoA + (21Z,24Z,27Z,30Z,33Z)-hexatriacontapentaenoyl-CoA <=> CoA + CO2 + 3-oxo-(23Z,26Z,29Z,32Z,35Z)-octatriacontapentaenoyl-CoA
  36875, rxn50560; Rhea 36875, 36876, 36877, 36878
O2 + 2 H+ + 8,11,14-Icosatrienoyl-CoA + Donor-H2 <=> 2 H2O + Arachidonyl-CoA + Sulfur-Acceptors
  36879, rxn50561; Rhea 36879, 36880, 36881, 36882; not balanced as written (CI:-2)
O2 + 2 H+ + 8,11,14-Icosatrienoyl-CoA + 2 Fe(II)-[cytochrome b5] <=> 2 H2O + (8Z,11Z,14Z,17Z)-Icosatetraenoyl-CoA + 2 Fe(III)-[cytochrome b5]
  36883, rxn50562; Rhea 36883, 36884, 36885, 36886; not balanced as written (CPDFORMERROR)
O2 + 2 H+ + (8Z,11Z,14Z,17Z)-Icosatetraenoyl-CoA + Donor-H2 <=> 2 H2O + (5Z,8Z,11Z,14Z,17Z)-Icosapentaenoyl-CoA + Sulfur-Acceptors
  36887, rxn50563; Rhea 36887, 36888, 36889, 36890; not balanced as written (CI:-2)
O2 + 2 H+ + Linoleoyl-CoA + Donor-H2 <=> 2 H2O + alpha-Linolenoyl-CoA + Sulfur-Acceptors
  36891, rxn50564; Rhea 36891, 36892, 36893, 36894; not balanced as written (CI:-2)
O2 + 2 H+ + alpha-Linolenoyl-CoA + Donor-H2 <=> 2 H2O + Stearidonoyl-CoA + Sulfur-Acceptors
  36895, rxn50565; Rhea 36895, 36896, 36897, 36898; not balanced as written (CI:-2)
S-Adenosyl-L-methionine + guanosine(37) in tRNA <=> S-Adenosyl-homocysteine + H+ + N(1)-methylguanosine(37) in tRNA
  36899, rxn50566; Rhea 36899, 36900, 36901, 36902; not balanced as written (CPDFORMERROR)
S-Adenosyl-L-methionine + 7-[(3S)-3-amino-3-carboxypropyl]wyosine(37) in tRNA(Phe) <=> S-Adenosyl-homocysteine + 7-[(3S)-(3-amino-3-methoxycarbonyl)propyl]wyosine(37) in tRNA(Phe)
  36903, rxn50567; Rhea 36903, 36904, 36905, 36906; not balanced as written (CPDFORMERROR)
H+ + Malonyl-CoA + (11Z,14Z,17Z,20Z)-hexacosatetraenoyl-CoA <=> CoA + CO2 + (13Z,16Z,19Z,22Z)-3-oxooctacosatetraenoyl-CoA
  36907, rxn50568; Rhea 36907, 36908, 36909, 36910
H+ + Malonyl-CoA + (13Z,16Z,19Z,22Z)-octacosatetraenoyl-CoA <=> CoA + CO2 + 3-oxo-(15Z,18Z,21Z,24Z)-triacontatetraenoyl-CoA
  36911, rxn50569; Rhea 36911, 36912, 36913, 36914
H+ + Malonyl-CoA + (15Z,18Z,21Z,24Z)-triacontatetraenoyl-CoA <=> CoA + CO2 + 3-oxo-(17Z,20Z,23Z,26Z)-dotriacontatetraenoyl-CoA
  36915, rxn50570; Rhea 36915, 36916, 36917, 36918
H+ + Malonyl-CoA + (17Z,20Z,23Z,26Z)-dotriacontatetraenoyl-CoA <=> CoA + CO2 + 3-oxo-(19Z,22Z,25Z,28Z)-tetratriacontatetraenoyl-CoA
  36919, rxn50571; Rhea 36919, 36920, 36921, 36922
H+ + Malonyl-CoA + (19Z,22Z,25Z,28Z)-tetratriacontatetraenoyl-CoA <=> CoA + CO2 + 3-oxo-(21Z,24Z,27Z,30Z)-hexatriacontatetraenoyl-CoA
  36923, rxn50572; Rhea 36923, 36924, 36925, 36926
H+ + Malonyl-CoA + (21Z,24Z,27Z,30Z)-hexatriacontatetraenoyl-CoA <=> CoA + CO2 + 3-oxo-(23Z,26Z,29Z,32Z)-octatriacontatetraenoyl-CoA
  36927, rxn50573; Rhea 36927, 36928, 36929, 36930
O2 + 2 H+ + Palmitoyl-CoA + 2 Fe(II)-[cytochrome b5] <=> 2 H2O + 16:1-delta9-CoA + 2 Fe(III)-[cytochrome b5]
  36931, rxn50574; Rhea 36931, 36932, 36933, 36934; not balanced as written (CPDFORMERROR)
O2 + 2 H+ + (11E)-octadecenoyl-CoA + 2 Fe(II)-[cytochrome b5] <=> 2 H2O + 9-cis, 11-trans-octadecadienoyl-CoA + 2 Fe(III)-[cytochrome b5]
  36935, rxn50575; Rhea 36935, 36936, 36937, 36938; not balanced as written (CPDFORMERROR)
O2 + 2 H+ + Myristoyl-CoA + 2 Fe(II)-[cytochrome b5] <=> 2 H2O + (9Z)-tetradecenoyl-CoA + 2 Fe(III)-[cytochrome b5]
  36939, rxn50576; Rhea 36939, 36940, 36941, 36942; not balanced as written (CPDFORMERROR)
H+ + Malonyl-CoA + (4Z,7Z,10Z,13Z,16Z,19Z)-Docosahexaenoyl-CoA <=> CoA + CO2 + (6Z,9Z,12Z,15Z,18Z,21Z)-3-Oxotetracosahexa-6,9,12,15,18,21-enoyl-CoA
  36943, rxn50577; Rhea 36943, 36944, 36945, 36946
H+ + Malonyl-CoA + (6Z,9Z,12Z,15Z,18Z,21Z)-Tetracosahexaenoyl-CoA <=> CoA + CO2 + 3-oxo-(8Z,11Z,14Z,17Z,20Z,23Z)-hexacosahexaenoyl-CoA
  36947, rxn50578; MetaCyc RXN-20386; Rhea 36947, 36948, 36949, 36950
O2 + 2 H+ + heptadecanoyl-CoA + 2 Fe(II)-[cytochrome b5] <=> 2 H2O + (9Z)-heptadecenoyl-CoA + 2 Fe(III)-[cytochrome b5]
  36951, rxn50579; Rhea 36951, 36952, 36953, 36954; not balanced as written (CPDFORMERROR)
O2 + 2 H+ + pentadecanoyl-CoA + 2 Fe(II)-[cytochrome b5] <=> 2 H2O + (9Z)-pentadecenoyl-CoA + 2 Fe(III)-[cytochrome b5]
  36955, rxn50580; Rhea 36955, 36956, 36957, 36958; not balanced as written (CPDFORMERROR)
NADH + H+ + D-(+)-ribono-1,4-lactone <=> NAD + D-Ribose
  36959, rxn50581; dG'0 4.6 +/- 0.7 kcal/mol (eQuilibrator); Rhea 36959, 36960, 36961, 36962
H+ + Malonyl-CoA + (8Z,11Z,14Z,17Z,20Z,23Z)-hexacosahexaenoyl-CoA <=> CoA + CO2 + 3-oxo-(10Z,13Z,16Z,19Z,22Z,25Z)-octacosahexaenoyl-CoA
  36963, rxn50582; Rhea 36963, 36964, 36965, 36966
H+ + Malonyl-CoA + (10Z,13Z,16Z,19Z,22Z,25Z)-octacosahexaenoyl-CoA <=> CoA + CO2 + 3-oxo-(12Z,15Z,18Z,21Z,24Z,27Z)-triacontahexaenoyl-CoA
  36967, rxn50583; Rhea 36967, 36968, 36969, 36970
H+ + Malonyl-CoA + (12Z,15Z,18Z,21Z,24Z,27Z)-triacontahexaenoyl-CoA <=> CoA + CO2 + 3-oxo-(14Z,17Z,20Z,23Z,26Z,29Z)-dotriacontahexaenoyl-CoA
  36979, rxn50584; Rhea 36979, 36980, 36981, 36982
H+ + Malonyl-CoA + (14Z,17Z,20Z,23Z,26Z,29Z)-dotriacontahexaenoyl-CoA <=> CoA + CO2 + 3-oxo-(16Z,19Z,22Z,25Z,28Z,31Z)-tetratriacontahexaenoyl-CoA
  36983, rxn50585; Rhea 36983, 36984, 36985, 36986
H+ + Malonyl-CoA + (16Z,19Z,22Z,25Z,28Z,31Z)-tetratriacontahexaenoyl-CoA <=> CoA + CO2 + 3-oxo-(18Z,21Z,24Z,27Z,30Z,33Z)-hexatriacontahexaenoyl-CoA
  36995, rxn50586; Rhea 36995, 36996, 36997, 36998
O2 + 2 H+ + (9Z,12Z,15Z,18Z,21Z)-Tetracosaheptaenoyl-CoA + 2 Fe(II)-[cytochrome b5] <=> 2 H2O + (6Z,9Z,12Z,15Z,18Z,21Z)-Tetracosahexaenoyl-CoA + 2 Fe(III)-[cytochrome b5]
  36999, rxn50587; Rhea 36999, 37000, 37001, 37002; not balanced as written (CPDFORMERROR)
H+ + Malonyl-CoA + (11Z,14Z,17Z)-Icosatrienoyl-CoA <=> CoA + CO2 + 3-oxo-(13Z,16Z,19Z)-docosatrienoyl-CoA
  37003, rxn50588; Rhea 37003, 37004, 37005, 37006
H+ + Malonyl-CoA + (8Z,11Z,14Z,17Z)-Icosatetraenoyl-CoA <=> CoA + CO2 + 3-oxo-(10Z,13Z,16Z,19Z)-docosatetraenoyl-CoA
  37007, rxn50589; Rhea 37007, 37008, 37009, 37010
1-Acylglycerophosphoinositol + (5Z,8Z,11Z,14Z,17Z)-Icosapentaenoyl-CoA <=> CoA + a 1-acyl-2-(5Z,8Z,11Z,14Z,17Z-eicosapentaenoyl)-sn-glycero-3-phospho-(1D-myo-inositol)
  37011, rxn50590; Rhea 37011, 37012, 37013, 37014
Arachidonyl-CoA + 1-Acylglycerophosphoinositol <=> CoA + a 1-acyl-2-(5Z,8Z,11Z,14Z-eicosatetraenoyl)-sn-glycero-3-phospho-(1D-myo-inositol)
  37015, rxn50591; Rhea 37015, 37016, 37017, 37018
H2O + D-Serine + Sulfur-Acceptors <=> NH3 + 2 H+ + Hydroxypyruvate + Donor-H2
  37019, rxn50592; Rhea 37019, 37020, 37021, 37022; not balanced as written (CI:2)
O2 + 2 H+ + Palmitoyl-CoA + 2 Fe(II)-[cytochrome b5] <=> 2 H2O + (6Z)-hexadec-6-enoyl-CoA + 2 Fe(III)-[cytochrome b5]
  37023, rxn50593; Rhea 37023, 37024, 37025, 37026; not balanced as written (CPDFORMERROR)
D-Ribonate => H2O + 2-Dehydro-3-deoxy-D-pentonate
  37031, rxn50594; dG'0 -9.7 +/- 0.7 kcal/mol (eQuilibrator); Rhea 37031, 37032, 37033, 37034
H2O + NAD + L-Norvaline <=> NADH + NH3 + H+ + 2-Oxovalerate
  37035, rxn50595; dG'0 8.4 +/- 2.1 kcal/mol (dGPredictor); Rhea 37035, 37036, 37037, 37038
4 O2 + Heme + 12 H+ + 5 Donor-H2 <=> 4 H2O + Formaldehyde + Fe+2 + 5 Sulfur-Acceptors + 5-Oxo-delta-bilirubin
  37039, rxn50596; Rhea 37039, 37040, 37041, 37042; not balanced as written (CI:-10)
ADP + Phosphate + 3-deacetyl-3-vinylbacteriochlorophyllide a + 2 oxidized [2Fe-2S]-[ferredoxin] <=> H2O + ATP + H+ + chlorophyllide a + 2 reduced [2Fe-2S]-[ferredoxin]
  37051, rxn50597; Rhea 37051, 37052, 37053, 37054; not balanced as written (CPDFORMERROR)
L-Threonylcarbamoyladenylate + adenosine(37) in tRNA <=> AMP + H+ + N(6)-L-threonylcarbamoyladenosine(37) in tRNA
  37059, rxn50598; Rhea 37059, 37060, 37061, 37062; not balanced as written (CPDFORMERROR)
2 S-Adenosyl-L-methionine + Donor-H2 + N(6)-dimethylallyladenosine(37) in tRNA + [sulfur carrier]-SH <=> S-Adenosyl-homocysteine + L-Methionine + 2 H+ + 5'-Deoxyadenosine + ms2i6A + Sulfur-Acceptors + [sulfur carrier]-H
  37067, rxn50599; Rhea 37067, 37068, 37069, 37070; not balanced as written (CPDFORMERROR)
S-Adenosyl-L-methionine + Donor-H2 + N(6)-L-threonylcarbamoyladenosine(37) in tRNA + [sulfur carrier]-SH <=> L-Methionine + H+ + 5'-Deoxyadenosine + Sulfur-Acceptors + 2-sulfanyl-N(6)-L-threonylcarbamoyladenosine(37) in tRNA + [sulfur carrier]-H
  37071, rxn50600; Rhea 37071, 37072, 37073, 37074; not balanced as written (CPDFORMERROR)
2 S-Adenosyl-L-methionine + Donor-H2 + N(6)-L-threonylcarbamoyladenosine(37) in tRNA + [sulfur carrier]-SH <=> S-Adenosyl-homocysteine + L-Methionine + 2 H+ + 5'-Deoxyadenosine + Sulfur-Acceptors + 2-methylsulfanyl-N(6)-L-threonylcarbamoyladenosine(37) in tRNA + [sulfur carrier]-H
  37075, rxn50601; Rhea 37075, 37076, 37077, 37078; not balanced as written (CPDFORMERROR)
S-Adenosyl-L-methionine + 2-sulfanyl-N(6)-L-threonylcarbamoyladenosine(37) in tRNA <=> S-Adenosyl-homocysteine + H+ + 2-methylsulfanyl-N(6)-L-threonylcarbamoyladenosine(37) in tRNA
  37079, rxn50602; Rhea 37079, 37080, 37081, 37082; not balanced as written (CPDFORMERROR)
S-Adenosyl-L-methionine + L-aspartate(89)-[ribosomal protein uS12]-hydrogen + [sulfur carrier]-SH <=> S-Adenosyl-homocysteine + H+ + L-aspartate(89)-[ribosomal protein uS12]-methanesulfate + [sulfur carrier]-H
  37083, rxn50603; Rhea 37083, 37084, 37085, 37086; not balanced as written (CPDFORMERROR)
2 S-Adenosyl-L-methionine + Donor-H2 + L-aspartate(89)-[ribosomal protein uS12]-hydrogen + [sulfur carrier]-SH <=> S-Adenosyl-homocysteine + L-Methionine + 2 H+ + 5'-Deoxyadenosine + Sulfur-Acceptors + 3-methylsulfanyl-L-aspartate(89)-[ribosomal protein uS12]-hydrogen + [sulfur carrier]-H
  37087, rxn50604; Rhea 37087, 37088, 37089, 37090; not balanced as written (CPDFORMERROR)
H+ + Malonyl-CoA + 8,11,14-Icosatrienoyl-CoA <=> CoA + CO2 + 3-oxo-(10Z,13Z,16Z)-docosatrienoyl-CoA
  37091, rxn50605; Rhea 37091, 37092, 37093, 37094
H+ + Malonyl-CoA + (10Z,13Z,16Z,19Z)-docosatetraenoyl-CoA <=> CoA + CO2 + 3-oxo-(12Z,15Z,18Z,21Z)-tetracosatetraenoyl-CoA
  37095, rxn50606; Rhea 37095, 37096, 37097, 37098
H2O + a 5'-end (N(7)-methyl 5'-triphosphoguanosine)-(purine-ribonucleoside) in mRNA <=> 2 H+ + 7-Methylguanosine 5'-phosphate + a 5'-end diphospho-(purine-ribonucleoside) in mRNA
  37099, rxn50607; Rhea 37099, 37100, 37101, 37102; not balanced as written (CPDFORMERROR)
H2O + a 5'-end (N(2),N(2),N(7)-trimethyl 5'-triphosphoguanosine)-purine ribonucleoside in mRNA <=> 2 H+ + (N(2),N(2),N(7))-trimethyl-GMP + a 5'-end diphospho-(purine-ribonucleoside) in mRNA
  37103, rxn50608; Rhea 37103, 37104, 37105, 37106; not balanced as written (CPDFORMERROR)
Sphingoid + Nervonoyl-CoA <=> CoA + H+ + N-(15Z-tetracosenoyl)-sphing-4-enine
  37111, rxn50609; dG'0 -6.7 +/- 0.5 kcal/mol (eQuilibrator); Rhea 37111, 37112, 37113, 37114
Sphingoid + Lignoceroyl-CoA <=> CoA + H+ + N-tetracosanoyl-sphing-4-enine
  37115, rxn50610; dG'0 -6.7 +/- 0.5 kcal/mol (eQuilibrator); Rhea 37115, 37116, 37117, 37118
CO2 + S-Adenosyl-L-methionine + 7-[(3S)-(3-amino-3-methoxycarbonyl)propyl]wyosine(37) in tRNA(Phe) <=> S-Adenosyl-homocysteine + 2 H+ + wybutosine(37) in tRNA(Phe)
  37119, rxn50611; Rhea 37119, 37120, 37121, 37122; not balanced as written (CPDFORMERROR)
Sphingoid + C26-CoA <=> CoA + H+ + Ceramide
  37123, rxn50612; Rhea 37123, 37124, 37125, 37126
CO2 + Succinate + Phosphonate => 2-Oxoglutarate + H2O2 + Phosphinate
  37127, rxn50613; Rhea 37127, 37128, 37129, 37130
Oleoyl-CoA + 1-Acyl-sn-glycerol 3-phosphate <=> CoA + 1,2-(9Z-octadecenoyl)-sn-glycero-3-phosphate
  37131, rxn50614; dG'0 -0.3 +/- 0.6 kcal/mol (eQuilibrator); Rhea 37131, 37132, 37133, 37134
Oleoyl-CoA + 1-(9Z,12Z)-octadecadienoyl-sn-glycero-3-phosphate <=> CoA + 1-(9Z,12Z)-octadecadienoyl-2-(9Z)-octadecenoyl-sn-glycero-3-phosphate
  37135, rxn50615; dG'0 -0.3 +/- 0.6 kcal/mol (eQuilibrator); Rhea 37135, 37136, 37137, 37138
Oleoyl-CoA + 1-(9Z,12Z,15Z)-octadecatrienoyl-sn-glycero-3-phosphate <=> CoA + 1-(9Z,12Z,15Z)-octadecatrienoyl-2-(9Z)-octadecenoyl-sn-glycero-3-phosphate
  37139, rxn50616; dG'0 -0.3 +/- 0.6 kcal/mol (eQuilibrator); Rhea 37139, 37140, 37141, 37142
Palmitoyl-CoA + 1-Acyl-sn-glycerol 3-phosphate <=> CoA + 1-(9Z-octadecenoyl)-2-hexadecanoyl-sn-glycero-3-phosphate
  37143, rxn50617; dG'0 0.4 +/- 0.6 kcal/mol (eQuilibrator); Rhea 37143, 37144, 37145, 37146
strcoa + 1-Acyl-sn-glycerol 3-phosphate <=> CoA + 1-(9Z-octadecenoyl)-2-octadecanoyl-sn-glycero-3-phosphate
  37147, rxn50618; dG'0 -0.3 +/- 0.6 kcal/mol (eQuilibrator); Rhea 37147, 37148, 37149, 37150
Oleoyl-CoA + 1-heptadecanoyl-sn-glycero-3-phosphate <=> CoA + 1-heptadecanoyl-2-(9Z)-octadecenoyl-sn-glycero-3-phosphate
  37151, rxn50619; dG'0 -0.3 +/- 0.6 kcal/mol (eQuilibrator); Rhea 37151, 37152, 37153, 37154
1-Acyl-sn-glycerol 3-phosphate + heptadecanoyl-CoA <=> CoA + 1-(9Z)-octadecenoyl-2-heptadecanoyl-sn-glycero-3-phosphate
  37155, rxn50620; dG'0 -0.3 +/- 0.6 kcal/mol (eQuilibrator); Rhea 37155, 37156, 37157, 37158
1-Acyl-sn-glycerol 3-phosphate + Linoleoyl-CoA <=> CoA + 1-(9Z-octadecenoyl)-2-(9Z, 12Z-octadecadienoyl)-sn-glycero-3-phosphate
  37159, rxn50621; dG'0 -0.3 +/- 0.6 kcal/mol (eQuilibrator); Rhea 37159, 37160, 37161, 37162
Oleoyl-CoA + 1-octadecanoyl-sn-glycerol 3-phosphate <=> CoA + 1-stearoyl-2-oleoyl-sn-glycerol 3-phosphate
  37163, rxn50622; dG'0 -0.3 +/- 0.6 kcal/mol (eQuilibrator); Rhea 37163, 37164, 37165, 37166
1-Acyl-sn-glycerol 3-phosphate + Myristoyl-CoA <=> CoA + 1-(9Z)-octadecenoyl-2-tetradecanoyl-sn-glycero-3-phosphate
  37171, rxn50623; dG'0 -0.3 +/- 0.6 kcal/mol (eQuilibrator); Rhea 37171, 37172, 37173, 37174
1-Acyl-sn-glycerol 3-phosphate + pentadecanoyl-CoA <=> CoA + 1-(9Z)-octadecenoyl-2-pentadecanoyl-sn-glycero-3-phosphate
  37175, rxn50624; dG'0 -0.3 +/- 0.6 kcal/mol (eQuilibrator); Rhea 37175, 37176, 37177, 37178
Oleoyl-CoA + 1-(6Z,9Z,12Z-octadecatrienoyl)-sn-glycero-3-phosphate <=> CoA + (6Z,9Z,12Z)-octadecatrienoyl-2-(9Z)-octadecenoyl-sn-glycero-3-phosphate
  37179, rxn50625; dG'0 -0.3 +/- 0.6 kcal/mol (eQuilibrator); Rhea 37179, 37180, 37181, 37182
Oleoyl-CoA + 1-eicosanoyl-sn-glycero-3-phosphate <=> CoA + 1-eicosanoyl-2-(9Z)-octadecenoyl-sn-glycero-3-phosphate
  37183, rxn50626; dG'0 -0.3 +/- 0.6 kcal/mol (eQuilibrator); Rhea 37183, 37184, 37185, 37186
Oleoyl-CoA + 1-tetradecanoyl-sn-glycerol 3-phosphate <=> CoA + 1-tetradecanoyl-2-(9Z)-octadecenoyl-sn-glycero-3-phosphate
  37187, rxn50627; dG'0 -0.3 +/- 0.6 kcal/mol (eQuilibrator); Rhea 37187, 37188, 37189, 37190
Glycerol-3-phosphate + Oleoyl-CoA <=> CoA + 1-Acyl-sn-glycerol 3-phosphate
  37199, rxn50628; dG'0 0.2 +/- 0.6 kcal/mol (eQuilibrator); Rhea 37199, 37200, 37201, 37202
Glycerol-3-phosphate + Linoleoyl-CoA <=> CoA + 1-(9Z,12Z)-octadecadienoyl-sn-glycero-3-phosphate
  37203, rxn50629; dG'0 0.2 +/- 0.6 kcal/mol (eQuilibrator); Rhea 37203, 37204, 37205, 37206
1-Palmitoylglycerophosphocholine + 16:1-delta9-CoA <=> CoA + 1-hexadecanoyl-2-(9Z-hexadecenoyl)-sn-glycero-3-phosphocholine
  37207, rxn50630; dG'0 -0.3 +/- 0.6 kcal/mol (eQuilibrator); Rhea 37207, 37208, 37209, 37210
H2O + D-Valine + Sulfur-Acceptors <=> NH3 + 2 H+ + 3-Methyl-2-oxobutanoate + Donor-H2
  37219, rxn50631; Rhea 37219, 37220, 37221, 37222; not balanced as written (CI:2)
H+ + sorbate => CO2 + (E)-1,3-pentadiene
  37227, rxn50632; Rhea 37227, 37228, 37229, 37230
H2O + L-alaninamide => NH3 + L-Alanine
  37231, rxn50633; dG'0 4.8 +/- 1.3 kcal/mol (Group contribution); Rhea 37231, 37232, 37233, 37234
H+ + Malonyl-CoA + (9Z,12Z,15Z,18Z,21Z)-Tetracosaheptaenoyl-CoA <=> CoA + CO2 + 3-oxo-(11Z,14Z,17Z,20Z,23Z)-hexacosapentaenoyl-CoA
  37243, rxn50634; Rhea 37243, 37244, 37245, 37246
H2O + D-Asparagine + Sulfur-Acceptors <=> NH3 + 2 H+ + 2-Oxosuccinamate + Donor-H2
  37255, rxn50635; Rhea 37255, 37256, 37257, 37258; not balanced as written (CI:2)
H2O + NAD + (S)-2-Aminobutanoate <=> NADH + NH3 + H+ + 2-Oxobutyrate
  37259, rxn50636; Rhea 37259, 37260, 37261, 37262
4 O2 + Heme + 12 H+ + 5 Donor-H2 <=> 4 H2O + Formaldehyde + Fe+2 + 5 Sulfur-Acceptors + 15-Oxo-beta-bilirubin
  37363, rxn50638; Rhea 37363, 37364, 37365, 37366; not balanced as written (CI:-10)
H2O + a 5'-end (N(7)-methyl 5'-triphosphoguanosine)-(purine-ribonucleoside) in mRNA <=> 2 H+ + 7-Methylguanosine 5'-diphosphate + a 5'-end phospho (purine-ribonucleoside) in mRNA
  37371, rxn50639; Rhea 37371, 37372, 37373, 37374; not balanced as written (CPDFORMERROR)
Linoleoyl-CoA + 1-(9Z-octadecenoyl)-sn-glycero-3-phospho-L-serine <=> CoA + 1-(9Z-octadecenoyl)-2-(9Z,12Z-octadecadienoyl)-sn-glycero-3-phosphoserine
  37375, rxn50640; dG'0 -0.3 +/- 0.6 kcal/mol (eQuilibrator); Rhea 37375, 37376, 37377, 37378
Arachidonyl-CoA + 1-(9Z-octadecenoyl)-sn-glycero-3-phospho-L-serine <=> CoA + 1-(9Z-octadecenoyl)-2-(5Z,8Z,11Z,14Z-eicosatetraenoyl)-sn-glycero-3-phospho-L-serine
  37379, rxn50641; dG'0 -0.3 +/- 0.6 kcal/mol (eQuilibrator); Rhea 37379, 37380, 37381, 37382
Palmitoyl-CoA + 1-Oleoylglycerophosphocholine <=> CoA + 1-(9Z-octadecenoyl)-2-hexadecanoyl-sn-glycero-3-phosphocholine
  37383, rxn50642; dG'0 0.3 +/- 0.6 kcal/mol (eQuilibrator); Rhea 37383, 37384, 37385, 37386
Oleoyl-CoA + 1-Oleoylglycerophosphocholine <=> CoA + 1,2-(9Z-octadecenoyl)-sn-glycero-3-phosphocholine
  37387, rxn50643; dG'0 -0.3 +/- 0.6 kcal/mol (eQuilibrator); Rhea 37387, 37388, 37389, 37390
Linoleoyl-CoA + 1-Oleoylglycerophosphocholine <=> CoA + 1-(9Z-octadecenoyl)-2-(9Z,12Z-octadecadienoyl)-sn-glycero-3-phosphocholine
  37391, rxn50644; dG'0 -0.3 +/- 0.6 kcal/mol (eQuilibrator); Rhea 37391, 37392, 37393, 37394
Arachidonyl-CoA + 1-Oleoylglycerophosphocholine <=> CoA + 1-(9Z)-octadecenoyl-2-(5Z,8Z,11Z,14Z)-icosatetraenoyl-sn-glycero-3-phosphocholine
  37395, rxn50645; dG'0 -0.3 +/- 0.6 kcal/mol (eQuilibrator); Rhea 37395, 37396, 37397, 37398
16:1-delta9-CoA + 1-(9Z-octadecenoyl)-sn-glycero-3-phospho-L-serine <=> CoA + 1-(9Z-octadecenoyl)-2-(9Z-hexadecenoyl)-sn-glycero-3-phospho-L-serine
  37399, rxn50646; dG'0 -0.3 +/- 0.6 kcal/mol (eQuilibrator); Rhea 37399, 37400, 37401, 37402
strcoa + 1-(9Z-octadecenoyl)-sn-glycero-3-phospho-L-serine <=> CoA + 1-(9Z-octadecenoyl)-2-octadecanoyl-sn-glycero-3-phospho-L-serine
  37403, rxn50647; dG'0 -0.3 +/- 0.6 kcal/mol (eQuilibrator); Rhea 37403, 37404, 37405, 37406
Oleoyl-CoA + 1-(9Z-octadecenoyl)-sn-glycero-3-phospho-L-serine <=> CoA + 1,2-di-(9Z)-octadecenoyl-sn-glycero-3-phospho-L-serine
  37407, rxn50648; dG'0 -0.3 +/- 0.6 kcal/mol (eQuilibrator); Rhea 37407, 37408, 37409, 37410
Palmitoyl-CoA + 1-(9Z-octadecenoyl)-sn-glycero-3-phospho-L-serine <=> CoA + 1-(9Z)-octadecenoyl-2-hexadecanoyl-sn-glycero-3-phosphoserine
  37415, rxn50649; dG'0 0.3 +/- 0.6 kcal/mol (eQuilibrator); Rhea 37415, 37416, 37417, 37418
16:1-delta9-CoA + 1-16:0-lysoPE <=> CoA + phosphatidylethanolamine (1-palmitoyl, 2-palmitoleoyl)
  37419, rxn50650; dG'0 -0.3 +/- 0.6 kcal/mol (eQuilibrator); Rhea 37419, 37420, 37421, 37422
Oleoyl-CoA + 1-Acyl-sn-glycerol 3-phosphate <=> CoA + a 1-acyl-2-(9Z-octadecenoyl)-sn-glycero-3-phosphate
  37427, rxn50651; Rhea 37427, 37428, 37429, 37430; not balanced as written (MI:C:-17/H:-33/R:1)
2 S-Adenosyl-L-methionine + 2 H+ + 2 Donor-H2 + 12,18-didecarboxysiroheme <=> 2 Acetate + 2 L-Methionine + 2 5'-Deoxyadenosine + 2 Sulfur-Acceptors + Fe-coproporphyrin III
  37431, rxn50652; Rhea 37431, 37432, 37433, 37434; not balanced as written (CI:-4)
1-Acyl-sn-glycerol 3-phosphate + Linoleoyl-CoA <=> CoA + a 1-acyl-2-(9Z,12Z)-octadecadienoyl-sn-glycero-3-phosphate
  37435, rxn50653; Rhea 37435, 37436, 37437, 37438; not balanced as written (MI:C:-17/H:-33/R:1)
1-Acyl-sn-glycerol 3-phosphate + Arachidonyl-CoA <=> CoA + a 1-acyl-2-(5Z,8Z,11Z,14Z)-eicosatetraenoyl-sn-glycero-3-phosphate
  37439, rxn50654; Rhea 37439, 37440, 37441, 37442; not balanced as written (MI:C:-17/H:-33/R:1)
1-Acyl-sn-glycerol 3-phosphate + Arachidonyl-CoA <=> CoA + 1-(9Z)-octadecenoyl-2-(5Z,8Z,11Z,14Z)-eicosatetraenoyl-sn-glycero-3-phosphate
  37443, rxn50655; dG'0 -0.3 +/- 0.6 kcal/mol (eQuilibrator); Rhea 37443, 37444, 37445, 37446
1-Acyl-sn-glycerol 3-phosphate + Icosanoyl-CoA <=> CoA + 1-(9Z)-octadecenoyl-2-eicosanoyl-sn-glycero-3-phosphate
  37451, rxn50656; dG'0 -0.3 +/- 0.6 kcal/mol (eQuilibrator); Rhea 37451, 37452, 37453, 37454
Oleoyl-CoA + 1-(5Z,8Z,11Z,14Z-eicosatetraenoyl)-sn-glycero-3-phosphate <=> CoA + 1-(5Z,8Z,11Z,14Z)-eicosatetraenoyl-2-(9Z)-octadecenoyl-sn-glycero-3-phosphate
  37455, rxn50657; dG'0 -0.3 +/- 0.6 kcal/mol (eQuilibrator); Rhea 37455, 37456, 37457, 37458
Glycerol-3-phosphate + Arachidonyl-CoA <=> CoA + 1-(5Z,8Z,11Z,14Z-eicosatetraenoyl)-sn-glycero-3-phosphate
  37463, rxn50658; dG'0 0.2 +/- 0.6 kcal/mol (eQuilibrator); MetaCyc RXN-20513; Rhea 37463, 37464, 37465, 37466
1-Palmitoylglycerophosphocholine + (4Z,7Z,10Z,13Z,16Z,19Z)-Docosahexaenoyl-CoA <=> CoA + 1-hexadecanoyl-2-(4Z,7Z,10Z,13Z,16Z,19Z-docosahexaenoyl)-sn-glycero-3-phosphocholine
  37475, rxn50659; dG'0 -0.3 +/- 0.6 kcal/mol (eQuilibrator); Rhea 37475, 37476, 37477, 37478
Arachidonyl-CoA + 1-18:0-lysoPC <=> CoA + 1-octadecanoyl-2-(5Z,8Z,11Z,14Z-eicosatetraenoyl)-sn-glycero-3-phosphocholine
  37479, rxn50660; dG'0 -0.3 +/- 0.6 kcal/mol (eQuilibrator); Rhea 37479, 37480, 37481, 37482
Arachidonyl-CoA + 1-dodecanoyl-sn-glycero-3-phosphocholine <=> CoA + 1-dodecanoyl-2-(5Z,8Z,11Z,14Z)-eicosatetraenoyl-sn-glycero-3-phosphocholine
  37483, rxn50661; dG'0 -0.3 +/- 0.6 kcal/mol (eQuilibrator); Rhea 37483, 37484, 37485, 37486
Arachidonyl-CoA + 1-eicosanoyl-sn-glycero-3-phosphocholine <=> CoA + 1-eicosanoyl-2-(5Z,8Z,11Z,14Z)-eicosatetraenoyl-sn-glycero-3-phosphocholine
  37487, rxn50662; dG'0 -0.3 +/- 0.6 kcal/mol (eQuilibrator); Rhea 37487, 37488, 37489, 37490
S-Adenosyl-L-methionine + 4-coumaroyl-CoA => CoA + H+ + 5-Methylthioadenosine + N-(4-coumaroyl)-L-homoserine lactone
  37491, rxn50663; Rhea 37491, 37492, 37493, 37494
Arachidonyl-CoA + 1-(9Z-octadecenoyl)-sn-glycero-3-phosphoethanolamine <=> CoA + 1-(9Z)-octadecenoyl-2-(5Z,8Z,11Z,14Z)-eicosatetraenoyl-sn-glycero-3-phosphoethanolamine
  37495, rxn50664; dG'0 -0.3 +/- 0.6 kcal/mol (eQuilibrator); Rhea 37495, 37496, 37497, 37498
Oleoyl-CoA + 1-(9Z-octadecenoyl)-sn-glycero-3-phosphoethanolamine <=> CoA + 1,2-(9Z-octadecenoyl)-sn-glycero-3-phosphoethanolamine
  37499, rxn50665; dG'0 -0.3 +/- 0.6 kcal/mol (eQuilibrator); Rhea 37499, 37500, 37501, 37502
Linoleoyl-CoA + 1-(9Z-octadecenoyl)-sn-glycero-3-phosphoethanolamine <=> CoA + 1-(9Z-octadecenoyl)-2-(9Z,12Z-octadecadienoyl)-sn-glycero-3-phosphoethanolamine
  37503, rxn50666; dG'0 -0.3 +/- 0.6 kcal/mol (eQuilibrator); Rhea 37503, 37504, 37505, 37506
Palmitoyl-CoA + 1-dodecanoyl-sn-glycero-3-phosphocholine <=> CoA + 1-dodecanoyl-2-hexadecanoyl-sn-glycero-3-phosphocholine
  37511, rxn50667; dG'0 0.3 +/- 0.6 kcal/mol (eQuilibrator); Rhea 37511, 37512, 37513, 37514
Lauroyl-CoA + 1-Palmitoylglycerophosphocholine <=> CoA + 1-hexadecanoyl-2-dodecanoyl-sn-glycero-3-phosphocholine
  37515, rxn50668; dG'0 -0.3 +/- 0.6 kcal/mol (eQuilibrator); Rhea 37515, 37516, 37517, 37518
Oleoyl-CoA + 1-18:0-lysoPC <=> CoA + 1-18:0-2-18:1-phosphatidylcholine
  37519, rxn50669; dG'0 -0.3 +/- 0.6 kcal/mol (eQuilibrator); Rhea 37519, 37520, 37521, 37522
Oleoyl-CoA + 1-acyl-sn-glycero-3-phosphoethanolamine (n-C18:0) <=> CoA + 1-18:0-2-18:1-phosphatidylethanolamine
  37523, rxn50670; dG'0 -0.3 +/- 0.6 kcal/mol (eQuilibrator); Rhea 37523, 37524, 37525, 37526